RHEA:64132: N-(4Z,7Z,10Z,13Z,16Z,19Z-docosahexaenoyl)-L-phenylalanine + H2O = (4Z,7Z,10Z,13Z,16Z,19Z)-docosahexaenoate + L-phenylalanine

Left side:
- N-(4Z,7Z,10Z,13Z,16Z,19Z-docosahexaenoyl)-L-phenylalanine [N-DHA-L-phenylalanine(1−)]: CHEBI:149701; formula C31H40NO3, charge -1; SMILES CC/C=C\C/C=C\C/C=C\C/C=C\C/C=C\C/C=C\CCC(=O)N[C@@H](Cc1ccccc1)C(=O)[O-]
- H2O [water]: CHEBI:15377; formula H2O, charge 0; SMILES O
Right side:
- (4Z,7Z,10Z,13Z,16Z,19Z)-docosahexaenoate: CHEBI:77016; formula C22H31O2, charge -1; SMILES CC/C=C\C/C=C\C/C=C\C/C=C\C/C=C\C/C=C\CCC(=O)[O-]
- L-phenylalanine [L-phenylalanine zwitterion]: CHEBI:58095; formula C9H11NO2, charge 0; SMILES [NH3+][C@@H](Cc1ccccc1)C(=O)[O-]
Reaction SMILES (left to right): CC/C=C\C/C=C\C/C=C\C/C=C\C/C=C\C/C=C\CCC(=O)N[C@@H](CC1=CC=CC=C1)C(=O)[O-].[H]O[H]>>CC/C=C\C/C=C\C/C=C\C/C=C\C/C=C\C/C=C\CCC(=O)[O-].[NH3+][C@@H](CC1=CC=CC=C1)C(=O)[O-]
Status: approved, chemically balanced.
Gene Ontology function: GO:0004046 aminoacylase activity
Specific form of: an N-acyl-L-phenylalanine + H2O = L-phenylalanine + a fatty acid (RHEA:64112)

Enzymes curated in Swiss-Prot (7 proteins, 6 organisms):
- Mus musculus (Mouse): Pm20d1, N-fatty-acyl-amino acid synthase/hydrolase PM20D1 (Q8C165; physiological direction left-to-right; experimental; PMID:32271712)
- Bos taurus (Bovine): PM20D1, N-fatty-acyl-amino acid synthase/hydrolase PM20D1 (Q2T9M7; physiological direction left-to-right; by similarity)
- Danio rerio (Zebrafish) (Brachydanio rerio): pm20d1.2, N-fatty-acyl-amino acid synthase/hydrolase PM20D1.2 (Q08BB2; physiological direction left-to-right; by similarity); pm20d1.1, N-fatty-acyl-amino acid synthase/hydrolase PM20D1.1 (Q32LT9; physiological direction left-to-right; by similarity)
- Gallus gallus (Chicken): PM20D1, N-fatty-acyl-amino acid synthase/hydrolase PM20D1 (Q5ZL18; physiological direction left-to-right; by similarity)
- Homo sapiens (Human): PM20D1, N-fatty-acyl-amino acid synthase/hydrolase PM20D1 (Q6GTS8; physiological direction left-to-right; by similarity)
- Xenopus tropicalis (Western clawed frog) (Silurana tropicalis): pm20d1, N-fatty-acyl-amino acid synthase/hydrolase PM20D1 (Q08BT9; physiological direction left-to-right; by similarity)

Literature: PMID:32271712
